Candidate Homo sapiens genes, from OCR of the figure and alias matching: CD4, FOXP3, APC, IL5RA, IRF4
Candidate Mus musculus genes, from OCR of the figure and alias matching: Cd4, Foxp3, ag, Ts1, Apc, Ts2, Il5ra, Irf4

Caption: Induction of cell lines of spy cells into functionally distinct Treg lines. The most common method of expanding natural T regulatory cells (nTregs) is polyclonal activation with anti-CD3 and anti-CD28 with high concentrations of IL-2 (top pathway). This expands nTregs that retain the nTreg phenotype and have no increased potency to suppress. In the last few years, it has been appreciated that nTregs (CD4+CD25+CD127loFOXP3+T) are not an end line of cells that only functions to suppress the initiation of immune cells in a nonantigen-specific manner. The pathways for activation of nTregs with T cell receptors that recognize the specific antigen are as complex as those described for activation of effector T cells, which are outlined in . With antigen and high concentrations of IL-2, nTregs within days express receptors for Th1 cytokines, IFN-γ, and IL-12 () (middle pathway). They have enhanced capacity to suppress to specific antigen. This is a first step in activation of these cells, which we call Ts1 cells (). If inflammation persists, Th1 cytokines IFN-γ and IL-12 (in the absence of IL-2) can further expand the antigen-specific Treg (). These are highly potent Th1-like Tregs that express both FOXP3 and T-bet (the Th1 transcription factor) and produce IFN-γ but not IL-2 (). Other cytokines induce separate pathways: Th2, Th17, and Tfh responses induced Th2-, Th17-, and Tfh-like Tregs, respectively. As an example, specific antigen and IL-4, in the absence of IL-2, activate antigen-specific Ts2 cells that express receptor for IL-4 and IL-5 but not for IFN-γ and IL-12 () (bottom pathway). They enhance antigen-specific suppressor capacity and can be further activated by specific antigen and IL-5 in the absence of IL-4 to Th2-like Tregs that have a very potent antigen–specific suppressor capacity.
Paper: T Cells: Soldiers and Spies—The Surveillance and Control of Effector T Cells by Regulatory T Cells. Bruce M. Hall. Clin J Am Soc Nephrol. 2015 Nov 6;10(11):2050-2064. PMC4633791, F3
Pathway figure: Induction of cell lines of spy cells into functionally distinct Treg lines
